# RAD51
Type: protein
Organism: Homo sapiens
Identifier: Q06609
Protein name: DNA repair protein RAD51 homolog 1

Targets:
- RAD51 up-regulates DNA_repair (phenotype) (indirect). PMID 27660832
- RAD51 up-regulates the activity of SYCP3 by binding; target in Synaptonemal_complex. PMID 10525529
- RAD51 up-regulates the activity of Synaptonemal_complex (complex) by binding. PMID 10525529
- RAD51 is a component of BRCC ubiquitin ligase complex (complex). PMID 14636569